NACHT, LRR and PYD domains-containing protein 14
KEGG ortholog K22666
Symbol: NLRP14, NALP14

Functional classification
* KEGG Orthology (KO) > Brite Hierarchies > Protein families: signaling and cellular processes > Pattern recognition receptors
* Pattern recognition receptors > Cytoplasmic pattern recognition receptors > NOD-like receptors

Genes in model organisms
* Homo sapiens (human): NLRP14
* Mus musculus (house mouse): Nlrp14
* Rattus norvegicus (rat): Nlrp14

References
* Horikawa M et al. The mouse germ-cell-specific leucine-rich repeat protein NALP14: a member of the NACHT nucleoside triphosphatase family. Biol Reprod 72:879-89 (2005) PMID:15590904
